rbpA regulon
Streptomyces coelicolor A3(2), Abasy Atlas

Regulator gene: SCO1421

Activated targets (1):
- rrnD: weak evidence
